Toll Like Receptor (TLR) Dysregulation leads to Increased, secretion of proinflammatory mediators
Key event relationship 2303, AOP-Wiki
Upstream event: Toll Like Receptor (TLR) Dysregulation
Downstream event: Increased, secretion of proinflammatory mediators

Part of:
- Binding of SARS-CoV-2 to ACE2 receptor leading to acute respiratory distress associated mortality (AOP 320)

Description:
The engagement of TLR with Pathogen-Associated Molecular Patterns (PAMPs) and host derived
damage-associated molecular patterns (DAMPs) induces conformational changes
of TLRs that allow recruitment of adaptor proteins such as MyD88, TIRAP, TRIF, and TRAM
to control intracellular signaling pathways, including ERK, p38 and NF-κB, driving the
synthesis and secretion of cytokines and chemokines [Kawai, T.; Akira, S. Signaling to NF-kappaB by Toll-like receptors. Trends Mol. Med. 2007, 13, 460–469] [DOI:https://doi.org/10.1016/j.molmed.2007.09.002]. In a healthy state the amount and type of proinflammatory mediators are appropriate to required circumstances (e.g. defence against invading pathogens) and resolution of inflammation is promoted to reestablish homeostasis. Dysregulated TLR Activation can result from e.g. overabundance of PAMPS/DAMPS or over-, or under-expression of TLR protein intra- and/or extracellularly or over- or under-expression of downstream proteins. These circumstances can be modulated by a number of factors including biological/intrinsic factors (e.g. age, sex, genetic factors), pre-existing co-morbidities, lifestyle factors, environmental factors and therapeutic interventions. In context of an adverse outcome the resulting dysregulated over- or under-activation of TLRs contributes to dysproportional amounts of proinflammatory mediators (overproduction or underproduction) halting back defence and homeostasis.

Weight of evidence:
Evidence in support of this KER in context of COVID-19:

Known modulating factors:
Modulating Factor (MF) | MF Specification | Effect(s) on the KER | Reference(s)
| | |
Chemicals (weak evidence) | PFAS (PFOA) | PFOA exposure reduces TLR2 and Myd88 expression in zebrafish and induces a dose-dependent increase in IFN and B-cell-activating factor (BAFF) mRNA levels [1]. The TLR/MyD88/NF-kB pathway could be a mechanism through which PFOA interferes with BAFF and IFN expression [2]. Increasing TLR2 expression in zebrafish exposed to PFOA showed a linear correlation with increased levels of MyD88, IL-1β, and IL-21 mRNA levels [3]. | 1) doi: 10.1016/j.chemosphere.2020.126200 2) doi: 10.1186/2045-7022-3-S3-O5 3) doi: 10.1016/j.jhazmat.2014.08.043
SEX | male sex (XY chromosome) | Male and female subjects both express functionally active TLRs, but sex differences have been reported. TLR3, TLR4 and TLR7 are coded by the X chromosome. Thus, certain TLR gain and/or loss of function polymorphisms have higher clinical prevalence in men. Particularly, TLR7 localizes to an area of the X chromosome known to escape X-chromosome inactivation [1]. TLR7 is more highly expressed at the protein level by female immune cells than by male ones [1]. A study showed that specific TLR7 loss of function variants lead to poor outcome of SARS-CoV-2, which could be explained via the role of TLR7 in responding to SARS-CoV-2 mRNA recognition by inducing the production of the antiviral cytokine interferon-a (IFN-a) [2]. An X-linked recessive TLR7 deficiency was found present in approximately 1% of men under 60 years old with life-threatening COVID-19) [2]. Plasmacytoid dendritic cells of men with these TLR7 variants produce less IFN-a ex vivo, which could explain their poor defence against SARS-CoV-2 [2]. Sex-specific associations between TLR polymorphisms and poor lung function have been reported [3]. Examples include gain of function polymorphisms of rs187084 in the TLR9 gene displaying significantly lower lung function in male swine operators than those with wild type. Additionally, the gain of function polymorphisms TLR9-1237T/C, rs5743836 is a risk for severe sepsis in pediatric critical care patients, with males having a higher risk and a more pronounced allele frequency of TLR9-1237T/C than females [4]. The sex hormone, testosterone, can reduce TLR4 expression and sensitivity, which is proposed to explain in part the less optimal defence during infection in male compared to female [5]. | 1) doi: 10.1126/sciimmunol.aap8855 2) doi: 10.1126/sciimmunol.abl4348 3) doi: 10.1080/15287394.2018.1544523 4) Elsherif et al., Int J Clin Exp Med 2019;12(4):4381-4386 5) doi.org/10.1095/biolreprod.107.063545
Age | Young/old people | In older people, there are studies indicating both an increase and decrease in TLR expression and signalling [1,2,3]. Renshaw et al. [4] showed a decline in TLR expression and function in aged mice, explanatory for increased susceptibility to infections and poor adaptive immune responses in aging. On the other hand, Olivieri et al. [5] reported that the effect of age on signalling events downstream of TLRs is greater than the effect of age on TLR levels. They suggested that inflammaging can be triggered by an impairment of miRNAs/TLR signalling interaction (in endothelial and immune system cells), leading to activation of immune cells over time. Inflammaging is a higher basal inflammatory state in older subjects, which is a major driving force of frailty and common severe age-related diseases. Other complex age-dependent TLRs signalling mechanism include the decreased ability of aged macrophages to fight pathogens, the accumulation of senescent cells in aged subjects, and the increased release of endogenous TLRs ligands from senescence cells. | 1) 10.1007/s40520-018-1064-0 2) 10.4049/jimmunol.0901022 3) 10.1016/j.mad.2005.07.009 4) 10.4049/jimmunol.169.9.4697 5) 10.1186/1742-4933-10-11
Lipids | Obesity | Obesity influences TLR9 expression, which is higher in visceral compared to subcutaneous adipose tissue depots in mice and obese patients [1]. Obesity induced cell-free DNA fragments released from adipocytes stimulate chronic adipose tissue inflammation and insulin resistance via TLR9 activation [2] | 1. doi: 10.1530/JOE-18-0326 2. doi: 10.1126/sciadv.1501332
Vitamin D (moderate evidence) | Vitamin D deficiency | Vitamin D status modulates cytokine production, at least partly through the differential modulation of TLRs. Vitamin D3 down-regulates TLR9 in human monocytes but not TLR3, which resulted in less secretion of IL-6 in response to TLR9 challenge [1]. High-dose oral supplementation of vitamin D3 (4000 IU/day) in human decreased TLR9 protein levels and mRNA expression of TLR3, TLR7, and TLR9 [2]. | [1] doi:10.1093/rheumatology/keq124 [2] doi: 10.1007/s11010-019-03658-w
Genetic factors | | It is well-documented that the TLR expression is determined by genetic variation within the TLR genes [1]. In addition to the already mentioned sex differences in certain TLR polymorphisms, TLR genes also exhibit a distinct population distribution pattern and are the target of selection pressure. Ethnicity disparity in COVID-19 mortality rates were suggested to be explained in part by elevated gene expression of TLR7 and TLR9. In addition, allelic variation in the TLR adaptor protein, Ticam2, influences susceptibility to SARS-CoV infection in mice as Ticam2-/- mice had high susceptibility to SARS-CoV-2 infection [2]. | [1] doi: 10.1096/fj.202001115R [2] doi: 10.1016/j.clim.2020.108481
Pre-existing heart failure | | TLRs are expressed in the myocardium, with TLR4 being the most abundantly expressed, and TLR2 and TLR3 being present to a lesser extent [1]. TLR4 is upregulated in failing hearts [2-4]. The higher expression of TLR4 in HF patients could predispose them towards pro-inflammatory responses. Evidence shows that the S proteins of SARS-CoV-2 can bind to TLR4 directly or activate it via DAMP- and PAMP-mediated pathways, and thus, induce pro-inflammatory mediators, such as IL-1, IL-6 and TNF-α [5]. The mediator of this TLR-induced activation appears to be NF-κB [6], an essential transcription factor involved in various cardiovascular pathologies [7]. In addition, following infection by SARS-CoV-2 of adult rat cardiac tissue resident macrophage-derived fibrocytes, TLR4 was further activated with a dual effect: it caused the upregulation of ACE2 and induced a pro-inflammatory M1 polarization of macrophages [8], which can further enhance the pro-inflammatory factors secretion. However, the involvement of pre-existing HF in the modulation of COVID-19 via TLRs is still not fully elucidated but deserves further investigation. | 1: https://doi.org/10.1248/bpb.28.886 2: https://e-century.us/files/ijcem/12/4/ijcem0080845.pdf 3: https://doi.org/10.1172/JCI6709 4: 10.1016/j.ijcard.2006.12.024 5: https://doi.org/10.1155/2021/8874339 6: https://doi.org/10.1155/2018/9874109 7: https://doi.org/10.3390/ijms20071599 8: doi.org/10.1101/2021.08.11.455921
Diet | High-fat diets impact TLR-mediated inflammation | In mice, expression of TLR2 and TLR4 in circulating macrophages is upregulated by circulating free fatty acids, which are increased with consumption of high fat diets [339,340]. Circulating free fatty acids also activate the NF-kB signaling directly or by activating cellular surface TLR in the hypothalamus, in mice and primary human myotube and adipose cells, leading to increased expression of some pro-inflammatory mediators [341,342]. A high-fat diet was also shown to modulate inflammation via TLR9, as mice lacking TLR9 or receiving a TLR7/9 antagonist had reduced upregulation of specific pro-inflammatory cytokines compared to controls upon high fat diet [343]. | 339: http://doi.org/10.1371/journal.pone.0012191 340: http://doi.org/10.3389/fimmu.2018.02649 341: http://doi.org/10.1155/2010/823486 342: http://doi.org/10.1111/j.1749-6632.2011.06388.x 343: http://doi.org/10.1172/JCI83885